Pathway: dopamine biosynthesis
Organism: Phasianidae sp. (Quail)

Class: Catecholamine biosynthesis

Sub-pathway: dopamine from L-tyrosine
Step 1 of 2: Tyrosine 3-monooxygenase, gene TH, UniProt P11982, EC 1.14.16.2
  (6R)-L-erythro-5,6,7,8-tetrahydrobiopterin + L-tyrosine + O2 = (4aS,6R)-4a-hydroxy-L-erythro-5,6,7,8-tetrahydrobiopterin + L-dopa [RHEA:18201]
  Cofactors: Fe(2+)
  Regulation: Phosphorylation leads to an increase in the catalytic activity.
  Location: Cytoplasm, perinuclear region. Cell projection, axon
  Function: Plays an important role in the physiology of adrenergic neurons.
